Category: leukotriene b4 7tm a
Organism: Homo sapiens
Source: HPMR, functional category of intercellular communication
Parent category: receptor

Members (2):
1. LTB4R, LTB4R2